Text mining of the figure suggests these Homo sapiens genes: MDM2, BUB3, CDC20, PCNA, CDK2, CDK7, SKP2

Caption: The cell cycle pathway and the significant genes on cell cycle-related miRNAs. The genes whose miRNA regulators are significantly enriched in the cell cycle-related miRNA set are highlighted in yellow.
Paper: miR2Gene: pattern discovery of single gene, multiple genes, and pathways by enrichment analysis of their microRNA regulators. Chengxiang Qiu, et al. BMC Syst Biol. 2011;5(Suppl 2):S9-S9. PMC3287489, Figure 2
Pathway figure: Cell cycle pathway and the significant genes on cell cycle-related miRNAs
